Pathway of the Prostate-specific Pten−/− mouse model
CRA toolbox: software package for conditional robustness analysis of cancer systems biology models in MATLAB. Fortunato Bianconi, et al. BMC Bioinformatics. 2019;20:385. PMC6617887, F3

Pathway of the Prostate-specific Pten−/− mouse model []
